Relations of Homo sapiens TLCD5 in Comparative Toxicogenomics Database, through Pathway Commons
This database curates links between chemicals and genes. Its gene-to-gene pairs are inferred by rule, often only because both genes are linked to the same chemical, so the cited papers may not show a direct effect.

TLCD5 has its expression controlled by NOG [PMID 27188386].
TLCD5 is affected by 17beta-estradiol [PMID 31614463]; 5-aza-2'-deoxycytidine [PMID 23300844]; Arsenic [PMID 25304211]; Delta(9)-tetrahydrocannabinol [PMID 29691375]; acrylamide [PMID 32763439]; benzo[a]pyrene [PMID 27901495]; cisplatin [PMID 23300844]; copper(II) sulfate [PMID 19549813]; cyclosporin A [PMID 25562108]; dorsomorphin [PMID 27188386]; leflunomide [PMID 28988120]; nickel atom [PMID 24768652, 25583101]; paracetamol [PMID 22230336]; phenylmercury acetate [PMID 26272509, 27188386]; temozolomide [PMID 31758290]; testosterone [PMID 33359661]; trichostatin A [PMID 26272509]; valproic acid [PMID 23179753, 26272509, 27188386].